# Guanosine-3',5'-bis(diphosphate) 3'-pyrophosphohydrolase MESH1 (gene HDDC3, UniProt Q8N4P3, HMDBP11823, locus 15q26.1); also called HD domain-containing protein 3, Metazoan SpoT homolog 1, Penta-phosphate guanosine-3'-pyrophosphohydrolase, MESH1, (ppGpp)ase

Organism: Homo sapiens
EC: 3.1.7.2
Specific function: ppGpp hydrolyzing enzyme involved in starvation response.

## Reactions
reaction R00336 (experimental data)

## Associated metabolites
Guanosine 3',5'-bis(diphosphate); Water; Guanosine diphosphate; Pyrophosphate

## Pathways
Purine metabolism (map00230)

## Gene Ontology
Biological process: metabolic process
Molecular function: metal ion binding; guanosine-3',5'-bis(diphosphate) 3'-diphosphatase activity